Organism: Homo sapiens

Regulation collected from pathway and interaction resources:
- NFE2L2 (Nuclear factor erythroid 2-related factor 2) acts on [this gene product] [NRF2ome; PMID 19345732]
- RARA+RXRA complex inhibits [this gene product] [SPIKE; PMID 17272513]
- SP1 (Transcription factor Sp1) activates [this gene product] [SPIKE, Wang; PMID 17272513]
- SP1 (Transcription factor Sp1) induces transcription of [this gene product] [DoRothEA-A, ExTRI, HTRI, HTRIdb, ReMap, TRRUST, DoRothEA confidence A; PMID 10772892, 11846400, 16132117, 17272513, 22105759, 24069312]
- AR (Androgen receptor) induces transcription of [this gene product] [ExTRI, HTRIdb; PMID 23368743, 20610535]
- TP53 (Cellular tumor antigen p53) induces transcription of [this gene product] [ExTRI, RegNetwork, TFactS, TRED, DoRothEA confidence D; PMID 15059920, 22089114]
- E2F4 (Transcription factor E2F4) regulates transcription of [this gene product] [HTRIdb; PMID 17531812]
- HSF4 (Heat shock factor protein 4) represses transcription of [this gene product] [ExTRI, NTNU.Curated; PMID 17196161]
- RARA (Retinoic acid receptor alpha) represses transcription of [this gene product] [ExTRI, TRRUST, DoRothEA confidence D; PMID 17272513]
- RXRA (Retinoic acid receptor RXR-alpha) represses transcription of [this gene product] [ReMap, TRRUST, DoRothEA confidence A; PMID 17272513]
- SOX2 (Transcription factor SOX-2) induces transcription of [this gene product] [NTNU.Curated, SIGNOR, TRRUST, DoRothEA confidence D; PMID 21531766]
- hsa-miR-379-3p targets the mRNA of [this gene product] [miRTarBase; PMID 31757862]
- Small molecules without a cited paper, each acts on [this gene product]: 2478, 31703, 36314, 36462, 5978, 6253 [CancerDrugsDB]

Intercellular roles and location: cell surface, intracellular, plasma membrane, receptor, transmembrane, transporter

Target: ABCC3
Identifier: O15438
Protein name: ATP-binding cassette sub-family C member 3